Codeine
KEGG compound C06174
Also called: (5alpha,6alpha)-7,8-Didehydro-4,5-epoxy-3-methoxy-17-methylmorphinan-6-ol

[Properties]
  Formula: C18H21NO3
  Exact mass: 299.1521
  Mol weight: 299.36

[Reactions]
  Morphine + [Oxidized NADPH---hemoprotein reductase] + Formaldehyde + H2O <=> Codeine + [Reduced NADPH---hemoprotein reductase] + Oxygen (R03697, EC 1.14.14.1)
  Codeine + NADP+ <=> Codeinone + NADPH + H+ (R05124, EC 1.1.1.247)
  UDP-glucuronate + Codeine <=> UDP + Codeine-6-glucuronide (R08261, EC 2.4.1.17)
  Codeine + [Reduced NADPH---hemoprotein reductase] + Oxygen <=> Norcodeine + Formaldehyde + [Oxidized NADPH---hemoprotein reductase] + H2O (R08264, EC 1.14.14.-)
  Codeine + 2-Oxoglutarate + Oxygen <=> Morphine + Formaldehyde + Succinate + CO2 (R09402, EC 1.14.11.32)

[Pathways]
  Isoquinoline alkaloid biosynthesis (map00950)
  Drug metabolism - cytochrome P450 (map00982)
  Metabolic pathways (map01100)
  Biosynthesis of secondary metabolites (map01110)

[Classification]
  Phytochemical compounds > Alkaloids > Alkaloids derived from tyrosine > Isoquinoline alkaloids
  Anatomical Therapeutic Chemical (ATC) classification > R RESPIRATORY SYSTEM > R05 COUGH AND COLD PREPARATIONS > R05D COUGH SUPPRESSANTS, EXCL. COMBINATIONS WITH EXPECTORANTS > R05DA Opium alkaloids and derivatives > R05DA04 Codeine
  Risk category of Japanese OTC drugs > Designated second-class OTC drugs > Inorganic and organic chemicals > Codeine
  Risk category of Japanese OTC drugs > Second-class OTC drugs > Inorganic and organic chemicals > Codeine
  Drug groups > Neuropsychiatric agent > DG01564  Opioid receptor agonist > DG01563  mu-Opioid receptor agonist > DG01076  Codeine
  Drug groups > Analgesic > DG01984  Opioid analgesics > DG01076  Codeine
  Drug groups > Metabolizing enzyme substrate > DG01644  CYP2D6 substrate > DG01076  Codeine
  Drug groups > Metabolizing enzyme substrate > DG01633  CYP3A/CYP3A4 substrate > DG02913  CYP3A4 substrate > DG01076  Codeine
  Drug groups > Metabolizing enzyme substrate > DG02924  UGT substrate > DG03189  UGT2B4 substrate > DG01076  Codeine
  Drug groups > Metabolizing enzyme substrate > DG02924  UGT substrate > DG03190  UGT2B7 substrate > DG01076  Codeine
  Prodrugs [br08324.html]
  Narcotics and psychotropics in Japan [br08308.html] > Narcotics by Control Act Article 2 Table 1 (76 substances)

[Comment]
  ATC code: R05DA04
  Drug group: DG01076

[Cross-references]
  CAS: 76-57-3
  PubChem: 8425
  KNApSAcK: C00001837
  NIKKAJI: J4.178E
